(4S)-5,6-dihydro-4H-1,3-thiazine-4-carboxylate (cpd39048) in ModelSEED biochemistry

formula C5H6NO2S, charge -1; SMILES O=C([O-])[C@@H]1CCSC=N1; InChIKey PACJZQMVWCEFSY-BYPYZUCNSA-M

ChEBI 156133

Formed in:
- NAD + 2-aminoethylcysteine => NADH + NH3 + 2 H+ + (4S)-5,6-dihydro-4H-1,3-thiazine-4-carboxylate (rxn55745)
- S-(acetaldehyde)-L-cysteine => H2O + H+ + (4S)-5,6-dihydro-4H-1,3-thiazine-4-carboxylate (rxn55812)